Caption: (a) Structure and (b) mechanism of action of dimeric sesquiterpene lactone handelin found in C. boreale. Handelin is also known as yejuhua lactone and chrysanthelide (synonyms). In LPS-activated RAW 264.7 macrophages, handelin (HAN) blocks activation of the NFkB and the MAPK signaling pathway responsible for the induction of pro-inflammatory cytokines. In those cells, HAN (10–40 µM) dose-dependently suppresses the activation (phosphorylation) of JNK and ERK (but not p38) and the upregulation of TNFα and IL1β transcripts [151]
Paper: Biological and Medicinal Properties of Chrysanthemum boreale Makino and Its Bioactive Products. Christian Bailly, et al. Int J Mol Sci. 2025 Jul;26(13). PMC12249572, F6
Pathway figure: Structure and (b) mechanism of action of dimeric sesquiterpene lactone handelin found in C
